[sulfur-carrier protein ThiS]-C-terminal Gly-Gly-AMP (cpd42411) in ModelSEED biochemistry

Formed in:
- ATP + H+ + [sulfur-carrier protein ThiS]-C-terminal Gly-Gly <=> PPi + [sulfur-carrier protein ThiS]-C-terminal Gly-Gly-AMP (rxn51711)
Consumed in:
- Donor-H2 + S-sulfanyl-L-cysteinyl-[cysteine desulfurase] + [sulfur-carrier protein ThiS]-C-terminal Gly-Gly-AMP <=> AMP + H+ + Sulfur-Acceptors + L-cysteinyl-[cysteine desulfurase] + [sulfur-carrier protein ThiS]-C-terminal Gly-NH-CH2-C(O)SH (rxn51710)